SynGO synapse annotation of rab-5
GO-CAM causal activity model. Organism: Caenorhabditis elegans.
Rationale: Figure 1A: DCV secretion from cholinergic motoneurons was assayed using a transgenic strain (nuIs183) expressing the proneuropeptide NLP-21 tagged to YFP exclusively in dorsally projecting cholinergic motoneurons. This strain has been successfully used to assay DCV biogenesis and release. At the trans-Golgi, the proneuropeptide NLP-21-YFP fusion is packaged into DCVs, where it is subsequently processed into active neuropeptides and soluble YFP. YFP-labeled DCVs are then transported to axonal release sites. After fusion, the soluble YFP is released into the body cavity. Here, it is constitutively endocytosed by macrophage-like cells, called coelomocytes. The YFP fluorescence in coelomocytes can, therefore, be used as an indirect readout for DCV release. Figure 1B and S1: To identify Rabs that are regulating DCV release, all viable rab mutants were screened for defects in NLP-21-YFP secretion resulting in low coelomocytes fluorescence. As a positive control, the paper uses unc-31/CAPS mutants, which are known to have defects in DCV release. Figure 1C: Expression of constitutively active RAB-5 Q78L mutant also led to strongly impaired DCV secretion. Figure S2: DCV secretion defect of rab-5 mutants were also confirmed using another DCV marker, the insulin-like neuropeptide INS-22-YFP. Figure S3: High-pressure freeze electron microscopic (HPF-EM) analysis showed normal DCV numbers at axonal release sites with a similar distribution and morphology compared with wild type. This indicates that Rab5 mutants do not affect the number of DCV but rather the secretion process. Figure S4: To demonstrate that the results derived from Figure 1 aren't due to disruption in coelomocyte function, rab-5 mutants were analyzed for the coelomocyte uptake of soluble Texas Red-conjugated BSA (TR-BSA) injected into the body cavity. Neither uptake nor the kinetics of endocytosis was affected in rab-5 mutants. Figure S5 D-F: In order to check if the defect in DCV exocytosis was cell-autonomous, tissue-specific knockdown of rab-5 by RNAi phenocopied the defect in NLP-21-YFP secretion with decreased YFP levels in coelomocytes. 20/01/2021 Dnyanada: Information on the species of the Rab5 cDNA used for generating genetic lines could not be retrieved. Hence, P91857 was chosen.. Experimental description: ceis59 [punc129::yfp-rab-5] was the transgenic line used in the study. For RNAi experiments, rab-1, rab-5, rab-6.1, rab-7, rab-10, rab11.1, rab-30, rab-33, rab-35, rabn-5, eea-1, and ehbp-1 were cloned into the L4440 RNAi feeding vector. All C. elegans rab genes were cloned and mutated via site-directed mutagenesis to generate dominant-active and dominant-negative variants. The following are the list of dominant-active mutations that were introduced: rab-1 Q70L, rab-2 Q65L, rab-3 Q81L, rab-5 Q78L, rab-6.1 Q70L, rab-6.2 Q69L, rab-7 Q68L, rab-8 Q67L, rab-10 Q68L, and rab-11.1 Q70L. The following are the list of dominant-negative mutations that were introduced: rab-1 25N, rab-2 S20N, rab-3 T36N, rab-5 S33N, rab-6.1 T25N, rab-6.2 T24N, rab-7 T23N, rab-8 T22N, rab-10 T23N, and rab-11.1 S25N. All mutated rab genes were cloned into the pGBKT7 vector as bait. The species of the rab cdna used for cloning could not be retrieved.
Gene products: rab-5

Annotated activities:
1. activity of rab-5 [RNAi, immunodetection assay, knockout, wide-field fluorescence microscopy: PMID 23100538]
   part of: presynaptic dense core vesicle exocytosis (occurs in cholinergic synapse (part of spinal cord)) [PMID 23100538]